Text mining of the figure suggests these Homo sapiens genes: SMAD5, SMAD1, SMURF1, SMURF2, TF

Caption: The transforming growth factor-β (TGF-β) signalling pathway. Intracellular signalling molecules associated with TGF-β signalling at the blood-brain barrier. Signals elicited by the TGF-β pathway involve two cell surface receptors at the brain microvascular endothelium, which are designated activin receptor-like kinase (ALK)-1 and ALK-5. ALK1 transduces signals via phosphorylation of Smad proteins -1, -5, and -8 while ALK5 signals by phosphorylation of Smad2 and Smad3. Once phosphorylated, these Smad proteins bind to the common Smad (i.e., Smad4), thereby forming a protein complex that can translocate to the nucleus and affect transcription.
Paper: Blood-Brain Barrier Integrity and Glial Support: Mechanisms that can be targeted for Novel Therapeutic Approaches in Stroke. Patrick T. Ronaldson, et al. Curr Pharm Des. ;18(25):3624-3644. PMC3918413, F4
Pathway figure: Transforming growth factorB (TGFB) signalling pathway
